MNXR149343: CDP-diacylglycerol:choline O-phosphatidyltransferase

Reaction: CMP + Lecithin + H(+) = CDP-diacylglycerol + choline
Mass and charge balanced.
Compounds:
- CMP (MNXM1103302; chebi:60377), C9H12N3O8P, charge -2, SMILES NC1=NC(=O)N([C@@H]2O[C@H](COP(=O)([O-])[O-])[C@@H](O)[C@H]2O)C=C1
- Lecithin (MNXM1107699; seedM:cpd11624), C10H18NO8P*2, charge 0, SMILES [*]C(=O)OCC(COP(=O)([O-])OCC[N+](C)(C)C)OC([*])=O
- H(+) (MNXM1; mnx:PROTON), H, charge 1, SMILES [H+]
- CDP-diacylglycerol (MNXM732256; seedM:cpd11427), C14H17N3O15P2*2, charge -2, SMILES [*]C(=O)OC[C@H](COP(=O)([O-])OP(=O)([O-])OC[C@H]1O[C@@H](N2C=CC(N)=NC2=O)[C@H](O)[C@@H]1O)OC([*])=O
- choline (MNXM90; chebi:15354), C5H14NO, charge 1, SMILES C[N+](C)(C)CCO
EC numbers: 2.7.8.24 (phosphatidylcholine synthase)

The same reaction in each source database:
- ModelSEED rxn06971 (CDP-diacylglycerol:choline O-phosphatidyltransferase; R05794): Choline + CDP-diacylglycerol = CMP + H+ + Lecithin
